KCTD17: innate immunity interactions
Curated in InnateDB. Organism: Homo sapiens.

Complex of 12 interactors (physical association). anti tag coimmunoprecipitation, epithelial cell, embryonic kidney cell line, PMID 21903422
Complex of 37 interactors (physical association). anti tag coimmunoprecipitation, epithelial cell, embryonic kidney cell line, PMID 21903422
KCTD17 physically associates with KCTD17 (physical association). pull down, T cell, embryonic kidney cell line, PMID 16189514; affinity chromatography technology, PMID 16189514